Tetrahydrofolate biosynthesis in Paramecium tetraurelia

Class: Cofactor biosynthesis

Sub-pathway: 5,6,7,8-tetrahydrofolate from 7,8-dihydrofolate
Step 1 of 1: Bifunctional dihydrofolate reductase-thymidylate synthase, gene GSPATT00019973001, UniProt Q27828, EC 1.5.1.3, 2.1.1.45
  (6S)-5,6,7,8-tetrahydrofolate + NADP(+) = 7,8-dihydrofolate + NADPH + H(+) [RHEA:15009]
  dUMP + (6R)-5,10-methylene-5,6,7,8-tetrahydrofolate = 7,8-dihydrofolate + dTMP [RHEA:12104]
